Relations of Homo sapiens acetylcholine in HumanCyc, through Pathway Commons
These relations were computed from reaction records, so a cited paper may support only one of the underlying steps.

acetylcholine is produced from acetyl-CoA(4-) [PMID 1339386, 10861222]; choline [PMID 1339386, 10861222].
acetylcholine is used to produce acetate [PMID 1517212, 1748670, 11053835, 11283752, 18457821]; choline [PMID 1517212, 1748670, 10861222, 11053835, 11283752, 18457821].